Reaction: alpha-Naphthyl caprylate (MNXM166987) + H2O (WATER) = 1-naphthol (MNXM4238) + octanoate (MNXM750)
Not balanced or not checked.
Compounds:
- alpha-Naphthyl caprylate (MNXM166987; sabiorkM:25997)
- H2O (WATER; mnx:WATER), H2O, charge 0, SMILES [H]O[H]
- 1-naphthol (MNXM4238; chebi:10319), C10H8O, charge 0, SMILES OC1=C2C=CC=CC2=CC=C1
- octanoate (MNXM750; chebi:25646), C8H15O2, charge -1, SMILES CCCCCCCC(=O)[O-]

The same reaction in each source database:
- SABIO-RK: H2O + alpha-Naphthyl caprylate = Octanoate + alpha-Naphthol

Names: feruloyl esterase
EC numbers: 3.1.1.73 (feruloyl esterase)
Source identifiers: SABIO-RK 10875
MetaNetX MNXR130118
